EC 2.5.1.54: 3-deoxy-7-phosphoheptulonate synthase (BRENDA) (part 5 of 6)
Reaction: phosphoenolpyruvate + D-erythrose 4-phosphate + H2O = 3-deoxy-D-arabino-hept-2-ulosonate 7-phospate + phosphate

Light, S.H.; Halavaty, A.S.; Minasov, G.; Shuvalova, L.; Anderson, W.F. Structural analysis of a 3-deoxy-D-arabino-heptulosonate 7-phosphate synthase with an N-terminal chorismate mutase-like regulatory domain (2012), Protein Sci., 21, 887-895.
Organisms: Listeria monocytogenes
Metals and ions: Mn2+ (a manganese ion is present at the active site, crystallization data)
Crystal structure: structures in complex with Mn2+ and Mn+ and phosphoenolpyruvate, to 1.95 A resolution. The domains assemble as a tetramer, from either side of which chorismate mutase-like regulatory domains asymmetrically emerge to form a pair of dimers. Domain organization suggests that chorismate/prephenate binding promotes a stable interaction between the discrete regulatory and catalytic domains and supports a mechanism of allosteric inhibition similar to tyrosine/phenylalanine control of a related DAHPS class. The catalytic domain adopts a classic TIM barrel (alpha/beta)8 fold. The active site is located on the inside of the C-terminal end of the barrel and is formed by several alpha-beta-connecting loops and two beta-strands. In the holo structure, a manganese ion is present at the active site. In the phosphoenolpyruvate structure, the substrate is adjacent to the manganese ion in a similar position as has been observed in related enzymes
Cloning: expression in Escherichia coli

Nazmi, A.R.; Schofield, L.R.; Dobson, R.C.; Jameson, G.B.; Parker, E.J. Destabilization of the homotetrameric assembly of 3-deoxy-D-arabino-heptulosonate-7-phosphate synthase from the hyperthermophile Pyrococcus furiosus enhances enzymatic activity (2014), J. Mol. Biol., 426, 656-673.
Organisms: Pyrococcus furiosus
Protein: PF1690 (Q8U0A9)
Substrates and products: phosphoenolpyruvate + D-erythrose 4-phosphate + H2O -> 3-deoxy-D-arabino-hept-2-ulosonate 7-phosphate + phosphate
KM: 0.066 mM for phosphoenolpyruvate (pH 7.5, 60°C, mutant enzyme I181D); 0.071 mM for D-erythrose 4-phosphate (pH 7.5, 60°C, mutant enzyme I181D); 0.092 mM for D-erythrose 4-phosphate (pH 7.5, 60°C, wild-type enzyme); 0.112 mM for phosphoenolpyruvate (pH 7.5, 60°C, wild-type enzyme)
kcat: 5.5 s-1 for phosphoenolpyruvate (pH 7.5, 60°C, wild-type enzyme); 5.5 s-1 for D-erythrose 4-phosphate (pH 7.5, 60°C, wild-type enzyme); 14.9 s-1 for phosphoenolpyruvate (pH 7.5, 60°C, mutant enzyme I181D); 14.9 s-1 for D-erythrose 4-phosphate (pH 7.5, 60°C, mutant enzyme I181D)
kcat/KM: 0.21 mM-1 s-1 for D-erythrose 4-phosphate (pH 7.5, 60°C, mutant enzyme I181D); 0.22 mM-1 s-1 for phosphoenolpyruvate (pH 7.5, 60°C, mutant enzyme I181D); 49 mM-1 s-1 for phosphoenolpyruvate (pH 7.5, 60°C, wild-type enzyme); 60 mM-1 s-1 for D-erythrose 4-phosphate (pH 7.5, 60°C, wild-type enzyme)
Function: physiological function (the enzyme is involved in shikimate biosynthesis pathway)
Variants: I181D (mutant enzyme is catalytically more active than the wild type enzyme from 20 to 80°C, the mutation disrupts the tetrameric structure of the enzyme, the melting temperatures of the wild-type protein are significantly higher than the melting temperatures of mutant enzyme I181D at pH values greater than 6.5)
Subunits: dimer (although the enzyme crystallizes as a tetramer, equilibrium exists between tetrameric and dimeric forms with a dissociation constant of 0.022 mM); tetramer (at pH 7.5 and 20°C, the wild-type enzyme is present as a tetramer in solution. Although the enzyme crystallizes as a tetramer, equilibrium exists between tetrameric and dimeric forms with a dissociation constant of 0.022 mM)
Molecular weight: 109000 Da (sedimentation equilibrium experiments, tetrameric enzyme); 111000 Da (gel filtration, tetrameric enzyme)
pH optimum: 7.5 (assay at); 7.5 (mutant enzyme I181D)
pH range: 6-9 (at pH 9.0 the activity is about 60% of the activity at pH 6.0, wid-type enzyme); 6-9 (pH 6.0: about 55% of maximal activity, pH 9.0: about 35% of maximal activity, mutant enzyme I181D)
Temperature optimum: 60 °C (assay at)
Thermal stability: 98 °C (melting temperature of the wild-type enzyme by differential scanning calorimetry at a protein monomer concentration of 0.034 mM and a pH of 7.5)
Crystal structure: hanging-drop vapor diffusion, ctystal structure of wild-type enzyme and mutant enzyme I181D
Names used: 3-deoxy-D-arabino-heptulosonate-7-phosphate synthase; DAH7PS; PF1690 (locus name)

Heyes, L.C.; Reichau, S.; Cross, P.J.; Jameson, G.B.; Parker, E.J. Structural analysis of substrate-mimicking inhibitors in complex with Neisseria meningitidis 3-deoxy-D-arabino-heptulosonate 7-phosphate synthase - the importance of accommodating the active site water (2014), Bioorg. Chem., 57, 242-250.
Organisms: Neisseria meningitidis
Protein: aroG (Q9K169) (gene aroG)
Reaction and mechanism: phosphoenolpyruvate + D-erythrose 4-phosphate + H2O = 3-deoxy-D-arabino-hept-2-ulosonate 7-phosphate + phosphate (proposed mechanism of catalysis of NmeDAH7PS showing key nucleophilic role for active site WAT1, overview)
Natural substrates and products: phosphoenolpyruvate + D-erythrose 4-phosphate + H2O -> 3-deoxy-D-arabino-hept-2-ulosonate 7-phospate + phosphate
Substrates and products: phosphoenolpyruvate + D-erythrose 4-phosphate + H2O -> 3-deoxy-D-arabino-hept-2-ulosonate 7-phospate + phosphate (phosphoenolpyruvate binding structure analysis)
Metals and ions: Mn2+ (required, Mn2+ coordinates the PEP carboxylate functionality and a water molecule)
Inhibitors (-): (R)-phospholactate; (S)-phospholactate; binding structure determination and analysis, overview. The side chains of enzyme residues Lys188, Arg167 and Arg236 and the main chain peptide N of Ala166 that interact with the phosphate moiety of phosphoenolpyruvate form similar interactions with the phosphate or phosphonate functionalities of the three ligands, consistent with this portion of each inhibitor being able to mimic the phosphoenolpyruvate binding characteristics well. The tetrameric quaternary structures of enzyme NmeDAH7PS bound with (S)-phospholactate and vinyl phosphonate are identical to that of the isomorphous phosphoenolpyruvate-bound parent structure, PDB ID 4HSN. The increased inhibitor potency observed for the vinyl phosphonate over the (R)-phospholactate suggests that the active site is better prepared to accommodate a planar rather than tetrahedral intermediate; vinyl phosphonate
Ki: 0.0039 mM for vinyl phosphonate (pH 6.8, 25°C, recombinant enzyme); 0.099 mM for (R)-phospholactate (pH 6.8, 25°C, recombinant enzyme); 0.36 mM for (S)-phospholactate (pH 6.8, 25°C, recombinant enzyme)
KM: Michaelis-Menten kinetics
pH optimum: 6.8 (assay at)
Temperature optimum: 25 °C (assay at)
Crystal structure: purified recombinant enzyme complexed with inhibitors (S)-phospholactate, (R)-phospholactate, and vinyl phosphonate, hanging drop vapour diffusion method, mixing of 0.001 ml of 10 mg/mL protein in 10 mM bis(tris(hydroxymethyl)methylamino)propane, pH 7.3, and 5 mM inhibitor, with 0.001 ml of crystallisation buffer containing 0.1 Tris HCl, pH 7.3, 0.2 M trimethyl-amino-N-oxide, 0.4 mM MnSO4, and 15-20% w/v PEG 2000MME, equilibration over 0.5 ml of reservoir solution, 20°C, 3 days, X-ray diffraction structure determination and analysis at 1.76-2.34 A resolution
Names used: 3-deoxy-D-arabino-heptulosonate 7-phosphate synthase

Nirmal, C.R.; Rao, R.; Hopper, W. Inhibition of 3-deoxy-D-arabino-heptulosonate 7-phosphate synthase from Mycobacterium tuberculosis: in silico screening and in vitro validation (2015), Eur. J. Med. Chem., 105, 182-193.
Organisms: Mycobacterium tuberculosis
Protein: aroG (O53512) (gene aroG)
Natural substrates and products: phosphoenolpyruvate + D-erythrose 4-phosphate + H2O -> 3-deoxy-D-arabino-hept-2-ulosonate 7-phospate + phosphate
Inhibitors (-): (2S)-2,7-bis(phosphonooxy)heptanoic acid; 3-pyridine carboxyaldehyde; 4-allylpyrocatechol; 7-O-methylwogonin; allylpyrocatechol-3,4-diacetate; alpha-tocopherol; beta-glucogallin; boeravione; campesterol; chlorogenic acid; degalactotigonin; eclalbasaponin I; eupalitin-3-O-galactoside; L-phenylalanine (allosteric feedback inhibition); L-tryptophan (allosteric feedback inhibition); L-tyrosine (allosteric feedback inhibition); inhibitor screening, docking study, molecular dynamics and molecular modelling, induced fit docking scores, overview. alpha-Tocopherol, 3-pyridine carboxyaldehyde, and rutin can be drug leads to inhibit mtDAH7Ps in Mycobacterium tuberculosis; negundiside; rosamarinic acid; rubiadin; rutin; stevioside; tetrahydrocurcumin
IC50: 0.021 mM for alpha-tocopherol (pH and temperature not specified in the publication); 0.042 mM for rutin (pH and temperature not specified in the publication); 0.054 mM for 3-pyridine carboxyaldehyde (pH and temperature not specified in the publication)
KM: Michaelis-Menten kinetics
Function: metabolism (the enzyme catalyzes the first step in shikimate pathway)
Names used: 3-deoxy-D-arabino-heptulosonate 7-phosphate synthase; mtDAH7Ps

Cross, P.J.; Parker, E.J. Allosteric inhibitor specificity of Thermotoga maritima 3-deoxy-D-arabino-heptulosonate 7-phosphate synthase (2013), FEBS Lett., 587, 3063-3068.
Organisms: Thermotoga maritima
Protein: aroF (Q9WYH8) (gene aroF)
Natural substrates and products: phosphoenolpyruvate + D-erythrose 4-phosphate + H2O -> 3-deoxy-D-arabino-hept-2-ulosonate 7-phospate + phosphate
Inhibitors (-): L-phenylalanine (involved in allosteric regulation of the enzyme, inhibits the wild-type enzyme, and enzyme mutants H29A and H29S/S31H); L-tyrosine (allosteric regulation of the enzyme is mediated by L-Tyr binding to a discrete ACT regulatory domain appended to a core catalytic (beta/alpha)8 barrel, highly reduced inhibition of enzyme mutant S31G. Comparison of the position of the regulatory ACT domain of TmaDAH7PS in the unbound and L-Tyr-bound conformations, overview); small angle X-ray (SAXS) scattering analysis
KM: Michaelis-Menten kinetics; 0.00485 mM for phosphoenolpyruvate (pH 7.3, temperature not specified in the publication, wild-type enzyme); 0.0128 mM for phosphoenolpyruvate (pH 7.3, temperature not specified in the publication, mutant S31G); 0.013 mM for D-erythrose 4-phosphate (pH 7.3, temperature not specified in the publication, wild-type enzyme); 0.021 mM for phosphoenolpyruvate (pH 7.3, temperature not specified in the publication, mutant H29A); 0.028 mM for D-erythrose 4-phosphate (pH 7.3, temperature not specified in the publication, mutant H29S/S31H); 0.03 mM for D-erythrose 4-phosphate (pH 7.3, temperature not specified in the publication, mutant H29A); 0.033 mM for D-erythrose 4-phosphate (pH 7.3, temperature not specified in the publication, mutant S31G); 0.039 mM for phosphoenolpyruvate (pH 7.3, temperature not specified in the publication, mutant H29S/S31H)
kcat: 11.7 s-1 for phosphoenolpyruvate (pH 7.3, temperature not specified in the publication, wild-type enzyme); 11.7 s-1 for D-erythrose 4-phosphate (pH 7.3, temperature not specified in the publication, wild-type enzyme); 14.1 s-1 for phosphoenolpyruvate (pH 7.3, temperature not specified in the publication, mutant H29S/S31H); 14.1 s-1 for D-erythrose 4-phosphate (pH 7.3, temperature not specified in the publication, mutant H29S/S31H); 14.3 s-1 for phosphoenolpyruvate (pH 7.3, temperature not specified in the publication, mutant H29A); 14.3 s-1 for D-erythrose 4-phosphate (pH 7.3, temperature not specified in the publication, mutant S31G); 17.5 s-1 for D-erythrose 4-phosphate (pH 7.3, temperature not specified in the publication, mutant H29A); 17.5 s-1 for phosphoenolpyruvate (pH 7.3, temperature not specified in the publication, mutant S31G)
kcat/KM: 360 mM-1 s-1 for phosphoenolpyruvate (pH 7.3, temperature not specified in the publication, mutant H29S/S31H); 430 mM-1 s-1 for D-erythrose 4-phosphate (pH 7.3, temperature not specified in the publication, mutant S31G); 500 mM-1 s-1 for D-erythrose 4-phosphate (pH 7.3, temperature not specified in the publication, mutant H29S/S31H); 580 mM-1 s-1 for D-erythrose 4-phosphate (pH 7.3, temperature not specified in the publication, mutant H29A); 700 mM-1 s-1 for phosphoenolpyruvate (pH 7.3, temperature not specified in the publication, mutant H29A); 900 mM-1 s-1 for D-erythrose 4-phosphate (pH 7.3, temperature not specified in the publication, wild-type enzyme); 1400 mM-1 s-1 for phosphoenolpyruvate (pH 7.3, temperature not specified in the publication, mutant S31G); 2400 mM-1 s-1 for phosphoenolpyruvate (pH 7.3, temperature not specified in the publication, wild-type enzyme)
Function: metabolism (the enzyme catalyses the first step of the shikimate pathway for the biosynthesis of aromatic amino acids); physiological function (allosteric regulation of the enzyme is mediated by L-Tyr binding to a discrete ACT regulatory domain appended to a core catalytic (beta/alpha)8 barrel)
Variants: H29A (site-directed mutagenesis, the mutant is inhibited by both L-Tyr and L-Phe); H29S/S31H (site-directed mutagenesis, the mutant is inhibited to a greater extent by L-Phe than L-Tyr); S31G (site-directed mutagenesis, the mutation severely reduces inhibition by L-Tyr)
pH optimum: 7.3 (assay at)
Cloning: gene aroG, recombinant expression of wild-type and mutant enzymes in Escherichia coli strain (DE3) Star
Names used: 3-deoxy-D-arabino-heptulosonate 7-phosphate synthase; DAH7PS; phospho-2-dehydro-3-deoxyheptonate aldolase (UniProt); TmaDAH7PS

Zhang, C.; Kang, Z.; Zhang, J.; Du, G.; Chen, J.; Yu, X. Construction and application of novel feedback-resistant 3-deoxy-D-arabino-heptulosonate-7-phosphate synthases by engineering the N-terminal domain for L-phenylalanine synthesis (2014), FEMS Microbiol. Lett., 353, 11-18.
Organisms: Corynebacterium glutamicum, Corynebacterium glutamicum ATCC 13032
Protein: aroG (P35170) (gene aroF) [Corynebacterium glutamicum, Corynebacterium glutamicum ATCC 13032]
Inhibitors (-): L-tyrosine (feedback inhibition of isozyme AroF) [Corynebacterium glutamicum]
Function: metabolism (first enzyme of the shikimate pathway) [Corynebacterium glutamicum]
Variants: random mutagenesis, the AroF variant with a deficiency in residue Ile11 is insensitive to L-tyrosine. Construction of feedback-resistant 3-deoxy-D-arabino-heptulosonate-7-phosphate synthases by engineering the N-terminal domain for L-phenylalanine synthesis, generation of nine AroF variants with truncation of different N-terminal fragments, the variants AroFD(1-9), AroFD(1-10), AroFD(1-12) and, in particular, AroFD(1-11) significantly lead to the accumulation of L-phenylalanine, overview. Mutant AroFDELTA(1-11) does not show any feedback inhibition by L-Phe, demonstrated in a strain that has a high L-Phe level through coexpression of L-Phe producing chorismate mutase-4-prephenate dehydratase [Corynebacterium glutamicum]
Cloning: gene aroF, cloning of mutant enzymes in Escherichia coli strain JM109, recombinant overexpression of mutant enzyme variants AroFD(1-9), AroFD(1-10), AroFD(1-12) and AroFD(1-11) [Corynebacterium glutamicum]
Names used: 3-deoxy-D-arabino-heptulosonate-7-phosphate synthase [Corynebacterium glutamicum]; aroF [Corynebacterium glutamicum]; DAHP synthase [Corynebacterium glutamicum]

Sobota, J.M.; Gu, M.; Imlay, J.A. Intracellular hydrogen peroxide and superoxide poison 3-deoxy-D-arabinoheptulosonate 7-phosphate synthase, the first committed enzyme in the aromatic biosynthetic pathway of Escherichia coli (2014), J. Bacteriol., 196, 1980-1991.
Organisms: Escherichia coli
Protein: aroG (P0AB91) (gene aroG)
Natural substrates and products: phosphoenolpyruvate + D-erythrose 4-phosphate + H2O -> 3-deoxy-D-arabino-hept-2-ulosonate 7-phospate + phosphate
Metals and ions: Fe2+ (a mononuclear iron enzyme, the enzyme required divalent metal cations, Fe2+ activates best, iron is the prosthetic metal in vivo); Mn2+ (can substitute for Fe2+, activates DAHP synthase to about 70% of the iron-activated sample); Zn2+ (cannot well substitute for Fe2+, activates DAHP synthase to about 20% of the iron-activated sample)
Inhibitors (-): H2O2 (DAHP synthase enzymes are inactivated by H2O2 in vitro and in vivo, H2O2 displaces the iron atom from the enzyme, only the Fe2+-metalloform of the enzyme can be inactivated by hydrogen peroxide or superoxide); isozyme AroG is not inhibited by L-Phe. In peroxide-stressed cells, the enzyme accumulates as an apoprotein, potentially with an oxidized cysteine residue. In superoxide-stressed cells, the enzyme acquires a nonactivating zinc ion in its active site, an apparent consequence of the repeated ejection of iron. Manganese supplementation protects the activity in both cases, which matches the ability of manganese to metallate the enzyme and to provide substantial oxidant-resistant activity. The damage to DAHP synthase can be completely restored in vivo, while in vitro, restoration is only partly, overview. Escherichia coli attempts to compensate for diminished DAHP synthase activity by increasing expression; superoxide (displaces the iron atom from the enzyme, only the Fe2+-metalloform of the enzyme can be inactivated by hydrogen peroxide or superoxide. Superoxide stress promotes the mismetallation of DAHP synthase)
Function: evolution (DAHP synthase belongs to a family of mononuclear iron-containing enzymes that are disabled by oxidative stress); metabolism (first committed enzyme in the aromatic biosynthetic pathway of Escherichia coli, shikimate biosynthesis pathway overview)
Expression: up-regulated (enzyme damage by reactive oxidants, H2O2 and superoxide, induces the enzyme expression in Escherichia coli, which attempts to compensate for diminished DAHP synthase activity by increasing expression)
pH optimum: 6.4 (assay at)
Temperature optimum: 37 °C (assay at)
Cloning: gene aroG, recombinant expression of His10-tagged enzyme in Escherichia coli strain BL21, subcloning in Escherichia coli strain DH5alpha
Purification: recombinant His10-tagged enzyme from Escherichia coli strain BL21 by affinity chromatography, followed by tag cleavage with factor Xa and again affinity chromatography and dialysis to remove the tag
Names used: 3-deoxy-D-arabinoheptulosonate 7-phosphate synthase; DAHP synthase

Pagor, R.; Sikdar, M.; Moon, E.; Kim, J. Characterization of a gene encoding 3-deoxy-D-arabino-heptulosonate 7-phosphate synthase from rice (2015), J. Biol. Sci., 15, 33-39.
Organisms: Oryza sativa
Protein: Os07g0622200 (Q0D4J5)
Natural substrates and products: phosphoenolpyruvate + D-erythrose 4-phosphate + H2O -> 3-deoxy-D-arabino-hept-2-ulosonate 7-phospate + phosphate
Function: metabolism (first enzyme of the shikimate pathway in the biosynthesis of aromatic compounds which is responsible for primary carbohydrate metabolism with the biosynthesis of most aromatic amino acids)
Subunits: x * 59000, about, sequence calculation
Molecular weight: 59000 Da (x * 59000, about, sequence calculation)
Cloning: gene Os07g0622200, DNA and amino acid sequence determination and analysis, sequence comparisons and phylogenetic tree, recombinant functional expression in Escherichia coli aroH mutant strain ME8637 and complementating it
Names used: 3-deoxy-D-arabino-heptulosonate 7-phosphate synthase; DAHPS; OsDAHPS

Tzin, V.; Rogachev, I.; Meir, S.; Moyal Ben Zvi, M.; Masci, T.; Vainstein, A.; Aharoni, A.; Galili, G. Tomato fruits expressing a bacterial feedback-insensitive 3-deoxy-D-arabino-heptulosonate 7-phosphate synthase of the shikimate pathway possess enhanced levels of multiple specialized metabolites and upgraded aroma (2013), J. Exp. Bot., 64, 4441-4452.
Organisms: Escherichia coli
Protein: aroG (P0AB91) (gene aroG)
Inhibitors (-): L-tyrosine (feedback inhibition); no feedback inhibition by L-phenylalanine
Function: metabolism (first enzyme of the shikimate pathway that link the primary and specialized metabolism derived from aromatic amino acids. Isozyme AroG expression influences the levels of number of primary metabolites, such as shikimic acid and aromatic amino acids, as well as multiple volatile and non-volatile phenylpropanoids specialized metabolites and carotenoids)
Variants: recombinant expression of aroG in transgenic Solanum lycopersicum cv. 82 fruits results in ripe AroG-expressing tomato fruits that have a preferred floral aroma compare with fruits of the wild-type line. Plants expressing the bacterial gene exhibit enhanced levels of a number of aromatic specialized metabolites in a manner that is specific to the bacterial enzyme. Metabolic profiling of transgenic tomato plants expressing a bacterial feedback-insensitive AroG gene, overview
Cloning: gene aroG, recombinant expression of a truncated coding DNA sequence of aroG in transgenic Solanum lycopersicum cv. 82 fruits under control of a fruit ripening-specific promoter, E8. Metabolic profiling of transgenic tomato plants expressing a bacterial feedback-insensitive AroG gene, overview
Application: biotechnology (fruit-specific manipulation of the conversion of primary to specialized metabolism, e.g. by expressing 3-deoxy-7-phosphoheptulonate synthase in tomato fruits, is an attractive approach for improving fruit aroma and flavour qualities as well as discovering novel fruit-specialized metabolites. Metabolic profiling of transgenic tomato plants expressing a bacterial feedback-insensitive AroG gene, overview)
Names used: 3-deoxy-D-arabino-heptulosonate 7-phosphate synthase; DAHPS

Yang, J.; Ji, L.; Wang, X.; Zhang, Y.; Wu, L.; Yang, Y.; Ma, Z. Overexpression of 3-deoxy-7-phosphoheptulonate synthase gene from Gossypium hirsutum enhances Arabidopsis resistance to Verticillium wilt (2015), Plant Cell Rep., 34, 1429-1441.
Organisms: Gossypium hirsutum
Protein: DHS1 (A0A0D5ZBC4) (cv. Jimian20, gene GhDHS1)
Expression: up-regulated (expression of gene DHS1 in cotton is induced upon infection by Verticillium dahliae strain Linxi2-1. DHS1 expression is more significantly upregulated in the roots of resistant Gossypium barbadense cv. Pima90-53 and Gossypium hirsutum cv. Jimian20 than in the susceptible Gossypium hirsutum cv. Han208)
Source tissue: seedling
Variants: overexpression of 3-deoxy-7-phosphoheptulonate synthase gene from Gossypium hirsutum enhances Arabidopsis resistance to infection by Verticillium dahliae and Verticillium wilt. GhDHS1 overexpression is associated with longer primary roots for Arabidopsis plants. GhDHS1 overexpression increases xylem lignification of Arabidopsis plants in response to Verticillium dahliae infection
Cloning: gene GhDHS1, DNA and amino acid sequence determination and analysis, sequence comparisons and phylogenetic tree, overexpressionin transgenic Arabidopsis thaliana plants via Agrobacterium tumefaciens-mediated transformation
Names used: DHS; DHS1

Cross, P.J.; Heyes, L.C.; Zhang, S.; Nazmi, A.R.; Parker, E.J. The functional unit of Neisseria meningitidis 3-deoxy-D-arabino-heptulosonate 7-phosphate synthase is dimeric (2016), PLoS ONE, 11, e0145187.
Organisms: Neisseria meningitidis
Protein: aroG (Q9K169) (gene aroG)
Natural substrates and products: phosphoenolpyruvate + D-erythrose 4-phosphate + H2O -> 3-deoxy-D-arabino-hept-2-ulosonate 7-phospate + phosphate
Inhibitors (-): L-phenylalanine (allosteric feedback inhibition); L-tryptophan (allosteric feedback inhibition); L-tyrosine (allosteric feedback inhibition)
KM: 0.0134 mM for D-erythrose 4-phosphate (pH 6.8, 25°C, mutant R126S); 0.015 mM for phosphoenolpyruvate (pH 6.8, 25°C, wild-type enzyme); 0.025 mM for phosphoenolpyruvate (pH 6.8, 25°C, mutant R126S); 0.037 mM for D-erythrose 4-phosphate (pH 6.8, 25°C, wild-type enzyme)
kcat: 12.6 s-1 for phosphoenolpyruvate (pH 6.8, 25°C, mutant R126S); 12.6 s-1 for D-erythrose 4-phosphate (pH 6.8, 25°C, mutant R126S); 27.1 s-1 for phosphoenolpyruvate (pH 6.8, 25°C, wild-type enzyme); 27.1 s-1 for D-erythrose 4-phosphate (pH 6.8, 25°C, wild-type enzyme)
kcat/KM: 504 mM-1 s-1 for phosphoenolpyruvate (pH 6.8, 25°C, mutant R126S); 732 mM-1 s-1 for D-erythrose 4-phosphate (pH 6.8, 25°C, wild-type enzyme); 940 mM-1 s-1 for D-erythrose 4-phosphate (pH 6.8, 25°C, mutant R126S); 1806 mM-1 s-1 for phosphoenolpyruvate (pH 6.8, 25°C, wild-type enzyme)
Function: evolution (despite significant sequence diversity, all known DAH7PS enzymes share a common (beta/alpha)8-barrel core and similar active site architectures formed by conserved residues that support a similar catalytic mechanism. On the basis of sequence and size, DAH7PS enzymes are classified into groups (type Ialpha, type Ibeta and type II). Each group features distinct structural elements appended to the core catalytic barrel that are associated with the allosteric inhibition of the enzymes and different quaternary structure associations. Neisseria meningitidis DAH7PS belongs to the type Ialpha group); metabolism (3-deoxy-D-arabino-heptulosonate 7-phosphate synthase catalyses the first committed step of the shikimate pathway, which involves the aldol-like condensation of D-erythrose 4-phosphate and phosphoenolpyruvate to form 3-deoxy-D-arabino-heptulosonate 7-phosphate); physiological function (3-deoxy-D-arabino-heptulosonate 7-phosphate synthase catalyses the aldol-like condensation of D-erythrose 4-phosphate and phosphoenolpyruvate to form 3-deoxy-D-arabino-heptulosonate 7-phosphate. Entry into the pathway is controlled by the allosteric regulation of enzyme DAH7PS by the pathway end products Phe, Tyr and Trp, or other intermediates of the pathway)
Variants: R126S (site-directed mutagenesis, mutation of the residue involved in the salt bridge formation of Arg126-Glu27 results in perturbation of the less extensive interface in the enzyme tetramer and formation of enzyme dimers in solution. The dimeric NmeDAH7PSR126S variant exhibits a slight reduction in thermal stability by differential scanning calorimetry experiments and a slow loss of activity over time compared to the wild-type enzyme. Although NmeDAH7PSR126S crystallised as a tetramer, like the wild-type enzyme, structural asymmetry at the less extensive interface was observed consistent with its destabilisation)
Subunits: homotetramer (4 * 38700, about, sequence calculation); the enzyme forms a homotetrameric structure with an extensive and a less extensive interface, but the functional unit of the enzyme is dimeric. The tetrameric association enabled by this Arg126-Glu27 salt-bridge appears to contribute solely to the stability of the protein. Analysis of quarternary structure, PDB ID 4HSN, and SAXS data analysis
Molecular weight: 38700 Da; 66000 Da (homodimeric mutant R126S enzyme, gel filtration); 69000 Da (homodimeric mutant R126S enzyme, analytical ultracentrifugation); 141000 Da (homotetrameric wild-type enzyme, analytical ultracentrifugation); 150000 Da (homotetrameric wild-type enzyme, gel filtration)
pH optimum: 6.8 (assay at)
Temperature optimum: 25 °C (assay at)
Crystal structure: purified recombinant enzyme mutant R126S, hanging drop vapour diffusion method, mixing of 0.001 ml of 10 mg/mL protein solution with 0.001 ml of crystallisation buffer containing 0.1 Tris HCl, pH 7.3, 0.2 M trimethyl-amino-N-oxide, 0.6 mM MnSO4, and 15-20% w/v PEG 2000MME, equilibration over 0.5 ml of reservoir solution, 20°C, 7 days, X-ray diffraction structure determination and analysis at 2.0 A resolution
Cloning: gene aroG, recombinant expression of mutant enzyme R126S in Escherichia coli strain BL21 StarTM (DE3)
Purification: recombinant mutant enzyme R126S from Escherichia coli strain BL21 StarTM (DE3)
Names used: 3-deoxy-D-arabino-heptulosonate 7-phosphate synthase; Nme-DAH7PS

Cross, P.J.; Pietersma, A.L.; Allison, T.M.; Wilson-Coutts, S.M.; Cochrane, F.C.; Parker, E.J. Neisseria meningitidis expresses a single 3-deoxy-D-arabino-heptulosonate 7-phosphate synthase that is inhibited primarily by phenylalanine (2013), Protein Sci., 22, 1087-1099.
Organisms: Neisseria meningitidis, Neisseria meningitidis MC58, no activity in Homo sapiens
Protein: aroG (Q9K169) (serotype B, gene aroG) [Neisseria meningitidis, Neisseria meningitidis MC58]
Natural substrates and products: phosphoenolpyruvate + D-erythrose 4-phosphate + H2O -> 3-deoxy-D-arabino-hept-2-ulosonate 7-phospate + phosphate [Neisseria meningitidis, Neisseria meningitidis MC58]
Substrates and products: phosphoenolpyruvate + D-erythrose 4-phosphate + H2O -> 3-deoxy-D-arabino-hept-2-ulosonate 7-phospate + phosphate (phosphoenolpyruvate interacts with conserved residues Arg167, Arg236, Lys188, Arg94, and Lys99, condensation reaction) [Neisseria meningitidis, Neisseria meningitidis MC58]
Metals and ions: Cd2+ (activates) [Neisseria meningitidis]; Co2+ (activates) [Neisseria meningitidis]; Cu2+ (activates slightly) [Neisseria meningitidis]; Fe2+ (activates slightly) [Neisseria meningitidis]; Mn2+ (activates, best activating metal ion. The metal ion is coordinated by four protein ligands Cys63, His 270, Glu304, and Asp324) [Neisseria meningitidis]; no effect by Mg2+, Ni2+, Ca2+, Ba2+, and Sr2+ [Neisseria meningitidis]; Zn2+ (activates) [Neisseria meningitidis]
Inhibitors (-): L-Phe (strong feedback inhibition) [Neisseria meningitidis]; L-Trp (feedback inhibition) [Neisseria meningitidis]; L-Tyr (feedback inhibition) [Neisseria meningitidis]; undergoes no significant conformational change on inhibitor binding, crystal structure analysis, overview. Allosteric response arising from changes in protein motion rather than conformation, and suggest ligands that modulate protein dynamics may be effective inhibitors of this enzyme [Neisseria meningitidis]
Ki: inhibition kinetics of wld-type and mutant enzymes, overview [Neisseria meningitidis]
KM: Michaelis-Menten kinetics, kinetics in presence of inhibitors L-phe and L-Tyr [Neisseria meningitidis]; 0.0087 mM for phosphoenolpyruvate (pH 6.8, 30°C, mutant S213G) [Neisseria meningitidis]; 0.011 mM for phosphoenolpyruvate (pH 6.8, 30°C, wild-type enzyme) [Neisseria meningitidis]; 0.04 mM for D-erythrose 4-phosphate (pH 6.8, 30°C, mutant R126S) [Neisseria meningitidis]; 0.043 mM for D-erythrose 4-phosphate (pH 6.8, 30°C, wild-type enzyme) [Neisseria meningitidis]
kcat: 14.8 s-1 for D-erythrose 4-phosphate (pH 6.8, 30°C, wild-type enzyme) [Neisseria meningitidis]; 14.8 s-1 for D-erythrose 4-phosphate (pH 6.8, 30°C, mutant R126S) [Neisseria meningitidis]; 25 s-1 for phosphoenolpyruvate (pH 6.8, 30°C, wild-type enzyme) [Neisseria meningitidis]; 25 s-1 for phosphoenolpyruvate (pH 6.8, 30°C, mutant S213G) [Neisseria meningitidis]
kcat/KM: 370 mM-1 s-1 for D-erythrose 4-phosphate (pH 6.8, 30°C, mutant R126S) [Neisseria meningitidis]; 590 mM-1 s-1 for D-erythrose 4-phosphate (pH 6.8, 30°C, wild-type enzyme) [Neisseria meningitidis]; 1700 mM-1 s-1 for phosphoenolpyruvate (pH 6.8, 30°C, mutant S213G) [Neisseria meningitidis]; 2300 mM-1 s-1 for phosphoenolpyruvate (pH 6.8, 30°C, wild-type enzyme) [Neisseria meningitidis]
Function: metabolism (the enzyme catalyzes the first reaction in the shikimate pathway leading to the biosynthesis of aromatic metabolites including the aromatic acids L-Trp, L-Phe, and L-Tyr. As the entry point, feedback inhibition of DAH7PS by pathway end products is a key mechanism for the control of pathway flux) [Neisseria meningitidis]; allosteric response arising from changes in protein motion rather than conformation, and suggest ligands that modulate protein dynamics may be effective inhibitors of this enzyme. The nature of the extra barrel extensions is directly implicated in the sensitivity of the DAH7PS enzymes to allosteric control [Neisseria meningitidis]
Variants: S213G (site-directed mutagenesis, a single Ser residue at the bottom of the inhibitor-binding cavity is substituted to Gly, which alters inhibitor specificity from L-Phe to L-Tyr) [Neisseria meningitidis]
Subunits: homotetramer (a dimer of tight dimers, crystal structure analysis) [Neisseria meningitidis]; the monomer of Nme-DAH7PS is a (beta/alpha)8 TIM-barrel [Neisseria meningitidis]
pH optimum: 6.8 (assay at) [Neisseria meningitidis]
Temperature optimum: 30 °C (assay at) [Neisseria meningitidis]
Crystal structure: purified enzyme mutant S213G with phosphoenolpyruvate and Mn2+, hanging drop vapor diffusion, mixing of 0.001 ml of 11 mg/mL in 10 mM BTP buffer, pH 7.3, in a 1:1 v/v with a reservoir solution containing 0.2 M trimethylamine N-oxide, 0.1 M Tris, pH 8.5, 15-20% w/v PEG 2000 MME, 0.4 mM MnSO4, and 0.4 mM phosphoenolpyruvate, equilibration against 0.5 ml of reservoir solution, 20°C, 3 days, X-ray diffractin structure determination and analysis at 2.0-2.1 A resolution [Neisseria meningitidis]
Cloning: gene aroG, recombinant expression of wild-type and mutant enzymes in Escherichia coli strain BL21 (DE3) [Neisseria meningitidis]
Purification: recombinant wild-type and mutant enzymes from Escherichia coli strain BL21 (DE3) by anion exchange chromatography, ultrafiltration, and gel filtration [Neisseria meningitidis]
Names used: 3-deoxy-D-arabino-heptulosonate 7-phosphate synthase [Neisseria meningitidis]; DAH7PS [Neisseria meningitidis]